MNXR197904: acetylindoxyl oxidase

Reaction: N-acetylindoxyl (MNXM1369251) + O2 (MNXM735438) = N-acetylisatin (MNXM4713) + H2O (WATER)
Mass and charge balanced.
EC numbers: 1.7.3.2 (acetylindoxyl oxidase)

The same reaction in each source database:
- MetaCyc ACETYLINDOXYL-OXIDASE-RXN: dioxygen + N-acetylindoxyl => H2O + N-acetylisatin
- Rhea 16941: N-acetylindoxyl + O2 = N-acetylisatin + H2O
